Organism: Staphylococcus epidermidis (strain ATCC 35984 / DSM 28319 / BCRC 17069 / CCUG 31568 / BM 3577 / RP62A)

Sub-pathway: N(1)-(5-phospho-D-ribosyl)glycinamide from 5-phospho-alpha-D-ribose 1-diphosphate
Step 1 of 2: Amidophosphoribosyltransferase, gene purF (SERP0655), UniProt Q5HQA0, EC 2.4.2.14
  5-phospho-beta-D-ribosylamine + L-glutamate + diphosphate = 5-phospho-alpha-D-ribose 1-diphosphate + L-glutamine + H2O [RHEA:14905]
  Cofactors: Mg(2+)
  Evidence for the pathway: by sequence model
Step 2 of 2: Phosphoribosylamine--glycine ligase, gene purD (SERP0659), UniProt Q5HQ96, EC 6.3.4.13
  5-phospho-beta-D-ribosylamine + glycine + ATP = N(1)-(5-phospho-beta-D-ribosyl)glycinamide + ADP + phosphate + H(+) [RHEA:17453]
  Cofactors: Mg(2+), Mn(2+)
  Evidence for the pathway: by sequence model

Sub-pathway: N(2)-formyl-N(1)-(5-phospho-D-ribosyl)glycinamide from N(1)-(5-phospho-D-ribosyl)glycinamide (10-formyl THF route)
Step 1 of 1: Phosphoribosylglycinamide formyltransferase, gene purN (SERP0657), UniProt Q5HQ98, EC 2.1.2.2
  N(1)-(5-phospho-beta-D-ribosyl)glycinamide + (6R)-10-formyltetrahydrofolate = N(2)-formyl-N(1)-(5-phospho-beta-D-ribosyl)glycinamide + (6S)-5,6,7,8-tetrahydrofolate + H(+) [RHEA:15053]
  Evidence for the pathway: by sequence model

Sub-pathway: 5-amino-1-(5-phospho-D-ribosyl)imidazole from N(2)-formyl-N(1)-(5-phospho-D-ribosyl)glycinamide
Step 1 of 2: Phosphoribosylformylglycinamidine synthase subunit PurL, gene purL (SERP0654), UniProt Q5HQA1, EC 6.3.5.3
  N(2)-formyl-N(1)-(5-phospho-beta-D-ribosyl)glycinamide + L-glutamine + ATP + H2O = 2-formamido-N(1)-(5-O-phospho-beta-D-ribosyl)acetamidine + L-glutamate + ADP + phosphate + H(+) [RHEA:17129]
  Location: Cytoplasm
  Evidence for the pathway: by sequence model
Step 1 of 2: Phosphoribosylformylglycinamidine synthase subunit PurQ, gene purQ (SERP0653), UniProt Q5HQA2, EC 6.3.5.3, 3.5.1.2
  N(2)-formyl-N(1)-(5-phospho-beta-D-ribosyl)glycinamide + L-glutamine + ATP + H2O = 2-formamido-N(1)-(5-O-phospho-beta-D-ribosyl)acetamidine + L-glutamate + ADP + phosphate + H(+) [RHEA:17129]
  L-glutamine + H2O = L-glutamate + NH4(+) [RHEA:15889]
  Location: Cytoplasm
  Evidence for the pathway: by sequence model
Step 2 of 2: Phosphoribosylformylglycinamidine cyclo-ligase, gene purM (SERP0656), UniProt Q5HQ99, EC 6.3.3.1
  2-formamido-N(1)-(5-O-phospho-beta-D-ribosyl)acetamidine + ATP = 5-amino-1-(5-phospho-beta-D-ribosyl)imidazole + ADP + phosphate + H(+) [RHEA:23032]
  Location: Cytoplasm
  Evidence for the pathway: by sequence model

Sub-pathway: 5-amino-1-(5-phospho-D-ribosyl)imidazole-4-carboxylate from 5-amino-1-(5-phospho-D-ribosyl)imidazole (N5-CAIR route)
Step 1 of 2: N5-carboxyaminoimidazole ribonucleotide synthase, gene purK (SERP0650), UniProt Q5HQA5, EC 6.3.4.18
  5-amino-1-(5-phospho-beta-D-ribosyl)imidazole + hydrogencarbonate + ATP = 5-carboxyamino-1-(5-phospho-D-ribosyl)imidazole + ADP + phosphate + 2 H(+) [RHEA:19317]
  Function: Catalyzes the ATP-dependent conversion of 5-aminoimidazole ribonucleotide (AIR) and HCO(3)(-) to N5-carboxyaminoimidazole ribonucleotide (N5-CAIR).
  Evidence for the pathway: by sequence model

Sub-pathway: 5-amino-1-(5-phospho-D-ribosyl)imidazole-4-carboxamide from 5-amino-1-(5-phospho-D-ribosyl)imidazole-4-carboxylate
Step 1 of 2: Phosphoribosylaminoimidazole-succinocarboxamide synthase, gene purC (SERP0651), UniProt Q5HQA4, EC 6.3.2.6
  5-amino-1-(5-phospho-D-ribosyl)imidazole-4-carboxylate + L-aspartate + ATP = (2S)-2-[5-amino-1-(5-phospho-beta-D-ribosyl)imidazole-4-carboxamido]succinate + ADP + phosphate + 2 H(+) [RHEA:22628]
  Evidence for the pathway: by sequence model
Step 2 of 2: Adenylosuccinate lyase, gene purB (SERP1446), UniProt Q5HN26, EC 4.3.2.2
  N(6)-(1,2-dicarboxyethyl)-AMP => fumarate + AMP [RHEA:16853]
  (2S)-2-[5-amino-1-(5-phospho-beta-D-ribosyl)imidazole-4-carboxamido]succinate => 5-amino-1-(5-phospho-beta-D-ribosyl)imidazole-4-carboxamide + fumarate [RHEA:23920]

Sub-pathway: 5-formamido-1-(5-phospho-D-ribosyl)imidazole-4-carboxamide from 5-amino-1-(5-phospho-D-ribosyl)imidazole-4-carboxamide (10-formyl THF route)
Step 1 of 1: Bifunctional purine biosynthesis protein PurH, gene purH (SERP0658), UniProt Q5HQ97, EC 2.1.2.3, 3.5.4.10
  (6R)-10-formyltetrahydrofolate + 5-amino-1-(5-phospho-beta-D-ribosyl)imidazole-4-carboxamide = 5-formamido-1-(5-phospho-D-ribosyl)imidazole-4-carboxamide + (6S)-5,6,7,8-tetrahydrofolate [RHEA:22192]
  IMP + H2O = 5-formamido-1-(5-phospho-D-ribosyl)imidazole-4-carboxamide [RHEA:18445]
  Evidence for the pathway: by sequence model

Sub-pathway: IMP from 5-formamido-1-(5-phospho-D-ribosyl)imidazole-4-carboxamide
Step 1 of 1: Bifunctional purine biosynthesis protein PurH, gene purH (SERP0658), UniProt Q5HQ97, EC 2.1.2.3, 3.5.4.10
  (6R)-10-formyltetrahydrofolate + 5-amino-1-(5-phospho-beta-D-ribosyl)imidazole-4-carboxamide = 5-formamido-1-(5-phospho-D-ribosyl)imidazole-4-carboxamide + (6S)-5,6,7,8-tetrahydrofolate [RHEA:22192]
  IMP + H2O = 5-formamido-1-(5-phospho-D-ribosyl)imidazole-4-carboxamide [RHEA:18445]
  Evidence for the pathway: by sequence model

Pathway: IMP biosynthesis via de novo pathway (purine metabolism) in Staphylococcus epidermidis (strain ATCC 35984 / DSM 28319 / BCRC 17069 / CCUG 31568 / BM 3577 / RP62A).
